Organism: Homo sapiens
EC: 3.6.4.13
Specific function: Involved in apoptosis. May have a role in rRNA processing and mRNA splicing. Associates with pre-rRNA precursors.

Associated metabolites
Adenosine triphosphate; Water; ADP; Phosphate

Gene Ontology
Biological process: rRNA processing; RNA splicing; apoptotic process; mRNA processing
Cellular component: nucleolus
Molecular function: ATP-dependent helicase activity; nucleic acid binding; RNA binding; ATP binding

Protein: Probable ATP-dependent RNA helicase DDX47 (gene DDX47, UniProt Q9H0S4, HMDBP11678, locus 12p13.1); also called DEAD box protein 47